# ICeD-2
Type: synthetic organic

Targets:
dipeptidyl peptidase 8 [DPP8] (inhibitor, inhibition; pIC50 7.6; human; PMID 36044633)
dipeptidyl peptidase 9 [DPP9] (inhibitor, inhibition; pIC50 9.1; human; PMID 36044633)